RHEA:87447: coproporphyrin III + 4 S-adenosyl-L-methionine = coproporphyrin III tetramethyl ester + 4 S-adenosyl-L-homocysteine

Left side:
- coproporphyrin III [coproporphyrin III(4−)]: CHEBI:131725; formula C36H34N4O8, charge -4; SMILES CC1=C(CCC(=O)[O-])c2cc3[nH]c(cc4nc(cc5[nH]c(cc1n2)c(CCC(=O)[O-])c5C)C(C)=C4CCC(=O)[O-])c(CCC(=O)[O-])c3C
- 4 x S-adenosyl-L-methionine [S-adenosyl-L-methionine zwitterion]: CHEBI:59789; formula C15H23N6O5S, charge 1; SMILES C[S+](CC[C@H]([NH3+])C(=O)[O-])C[C@H]1O[C@@H](n2cnc3c(N)ncnc32)[C@H](O)[C@@H]1O
Right side:
- coproporphyrin III tetramethyl ester: CHEBI:747785; formula C40H46N4O8, charge 0
- 4 x S-adenosyl-L-homocysteine [S-adenosyl-L-homocysteine zwitterion]: CHEBI:57856; formula C14H20N6O5S, charge 0; SMILES Nc1ncnc2c1ncn2[C@@H]1O[C@H](CSCC[C@H]([NH3+])C(=O)[O-])[C@@H](O)[C@H]1O
Status: approved, chemically balanced.
Cross-references: MetaCyc RXN-25961

Literature: PMID:41916518
